# PTGER2
Organism: Homo sapiens
Identifier: P43116
Protein name: Prostaglandin E2 receptor EP2 subtype

Regulation collected from pathway and interaction resources:
- PTGES complex acts on PTGER2 [CellChatDB, CellPhoneDB; PMID 21508345, 34949672]
- PTGES2 complex acts on PTGER2 [CellChatDB, CellPhoneDB; PMID 21508345, 34949672]
- PTGES3 complex acts on PTGER2 [CellChatDB, CellPhoneDB; PMID 21508345, 34949672]
- APP (Amyloid-beta precursor protein) acts on PTGER2 [CellTalkDB; PMID 24069330]
- Signalling regulators without a cited paper, each activates PTGER2: TGFB1 [Wang]
- FOXP3 (Forkhead box protein P3) regulates transcription of PTGER2 [HTRIdb; PMID 20554955]
- MYC (Myc proto-oncogene protein) induces transcription of PTGER2 [DoRothEA-A, HTRI, HTRIdb, RegNetwork, TRED, DoRothEA confidence A; PMID 12695333]
- PGR (Progesterone receptor) induces transcription of PTGER2 [ExTRI, NTNU.Curated; PMID 12940822]
- RORC (Nuclear receptor ROR-gamma) represses transcription of PTGER2 [ExTRI, NTNU.Curated; PMID 24812667]
- SETBP1 (SET-binding protein) represses transcription of PTGER2 [TRRUST, DoRothEA confidence D; PMID 18419541]
- hsa-miR-149 targets the mRNA of PTGER2 [miRTarBase; PMID 25916550]
- hsa-miR-451a targets the mRNA of PTGER2 [ncRDeathDB; PMID 24218283]
- hsa-miR-451b targets the mRNA of PTGER2 [ncRDeathDB; PMID 24218283]
- 5280360 acts on PTGER2 [Guide2Pharma; PMID 10462542, 10634944, 16604093]
- 5280363 acts on PTGER2 [Guide2Pharma; PMID 10462542, 10634944]
- 448457 acts on PTGER2 [Guide2Pharma; PMID 10462542]

Intercellular roles and location: cell surface, extracellular, plasma membrane, plasma membrane transmembrane, receptor, transmembrane
SIGNOR pathways: GPCR_CRC